ZDB-PUB-200221-32 nfatc1 & twitch1b Drer
Organism: Danio rerio
Type: Gene Ontology causal activity model

Activities:
1. activity of nfatc1 [PMID 32070236]
   is causally upstream of or within atrioventricular valve morphogenesis [PMID 32070236]
2. activity of twist1b [PMID 32070236]
   is causally upstream of or within atrioventricular valve morphogenesis [PMID 32070236]

Gene products: nfatc1, twist1b